MNXR101071: Degradation of proteoglycan linkage region, lysosomal

Reaction: D-glucuronate + 2 D-Galactose + D-xylose = Heparan sulfate, degradation product 25 + 3 H2O
Not balanced or not checked.
Compounds:
- D-glucuronate (MNXM1105765; chebi:58720), C6H9O7, charge -1, SMILES O=C([O-])[C@H]1OC(O)[C@H](O)[C@@H](O)[C@@H]1O
- D-Galactose (MNXM1364488; biggM:gal), C6H12O6, charge 0, SMILES OC[C@H]1O[C@H](O)[C@H](O)[C@@H](O)[C@H]1O
- D-xylose (MNXM169454; chebi:53455), C5H10O5, charge 0, SMILES OC1OC[C@@H](O)[C@H](O)[C@H]1O
- Heparan sulfate, degradation product 25 (MNXM11770; biggM:hs_deg25)
- H2O (WATER; mnx:WATER), H2O, charge 0, SMILES [H]O[H]

The same reaction in each source database:
- BiGG LINKDEG1ly (Degradation of proteoglycan linkage region, lysosomal): 2 D-Galactose + D-Glucuronate + D-Xylose = 3 H2O H2O + Heparan sulfate, degradation product 25
